Pathway: chorismate biosynthesis
Organism: Shewanella amazonensis (strain ATCC BAA-1098 / SB2B)

Class: Metabolic intermediate biosynthesis

Sub-pathway: chorismate from D-erythrose 4-phosphate and phosphoenolpyruvate
Step 2 of 7: 3-dehydroquinate synthase, gene aroB (Sama_3367), UniProt A1SB13, EC 4.2.3.4
  7-phospho-2-dehydro-3-deoxy-D-arabino-heptonate = 3-dehydroquinate + phosphate [RHEA:21968]
  Cofactors: Co(2+), Zn(2+), NAD(+)
  Location: Cytoplasm
  Function: Catalyzes the conversion of 3-deoxy-D-arabino-heptulosonate 7-phosphate (DAHP) to dehydroquinate (DHQ).
  Evidence for the pathway: by sequence model
Step 4 of 7: Shikimate dehydrogenase (NADP(+)), gene aroE (Sama_0052), UniProt A1S1K8, EC 1.1.1.25
  shikimate + NADP(+) = 3-dehydroshikimate + NADPH + H(+) [RHEA:17737]
  Function: Involved in the biosynthesis of the chorismate, which leads to the biosynthesis of aromatic amino acids. Catalyzes the reversible NADPH linked reduction of 3-dehydroshikimate (DHSA) to yield shikimate (SA).
  Evidence for the pathway: by sequence model
Step 5 of 7: Shikimate kinase, gene aroK (Sama_3368), UniProt A1SB14, EC 2.7.1.71
  shikimate + ATP = 3-phosphoshikimate + ADP + H(+) [RHEA:13121]
  Cofactors: Mg(2+)
  Location: Cytoplasm
  Evidence for the pathway: by sequence model
Step 6 of 7: 3-phosphoshikimate 1-carboxyvinyltransferase, gene aroA (Sama_1734), UniProt A1S6D3, EC 2.5.1.19
  3-phosphoshikimate + phosphoenolpyruvate => 5-O-(1-carboxyvinyl)-3-phosphoshikimate + phosphate [RHEA:21256]
  Location: Cytoplasm
  Evidence for the pathway: by sequence model
Step 7 of 7: Chorismate synthase, gene aroC (Sama_2159), UniProt A1S7K8, EC 4.2.3.5
  5-O-(1-carboxyvinyl)-3-phosphoshikimate = chorismate + phosphate [RHEA:21020]
  Cofactors: FMNH2
  Evidence for the pathway: by sequence model
